Ferroptosis: a novel regulated cell death participating in cellular stress response, radiotherapy, and immunotherapy
Ferroptosis: a novel regulated cell death participating in cellular stress response, radiotherapy, and immunotherapy. Xiaogang Zheng, et al. Exp Hematol Oncol. 2023;12:65. PMC10375783, F3

Role of ferroptosis in tumor immunity. Immunotherapy-activated CD8+ T cells release IFN-γ, which transcriptionally inhibits SLC7A11 and SLC3A2 by activating JAK1-STAT1 signaling. IFN-γ also induces ACSL4 expression and promotes the generation of lipid peroxidation substrate PUFA-PLs. Immunotherapy-induced release of TGFβ1 transcriptionally represses SLC7A11 through the SMAD-involved pathway. Immunotherapy inhibits SLC7A11 synergistically with radiotherapy-activated ATM. Immunotherapy can also synergize with FINs to promote lipid peroxidation. DAMPs released by ferroptotic cells enhance antitumor immune responses by reversing the immunosuppressive microenvironment. Lipid metabolites activate macrophages immune responses and adaptive immunity-driven cytotoxic T lymphocytes. Furthermore, the release of HMGB1 during ferroptosis leads to the up-regulation of TNFα in macrophages and sustains the immune response. On the other hand, ferroptotic cells can inhibit antitumor immunity by releasing KRAS (G12D), which triggers M2 macrophage polarization. 8-OHG released by ferroptotic cells activates STING signaling in macrophages, leading to an inflammatory tumor microenvironment and causing tumorigenesis. TNFα tumor necrosis factor-alpha, DAMPs damage-associated molecular patterns, HMGB1 high mobility group protein B1, 8-OHG 8-hydroxyguanosine, IFNγ interferon-gamma, TGFβ transforming growth factor β, PD-L1 programmed cell death-ligand 1, KRAS (G12D) Kirsten rat sarcoma viral oncogene homolog-G12D mutation

Possible Homo sapiens genes, matched automatically to the figure's text: TGFB1, SLC7A11, SLC3A2, ATM, IFNG, STAT1, ACSL4, LPCAT3, KRAS, HMGB1
